MNXR142509: Microsomal beta-keto-reductase

Reaction: 3-keto-C22-CoA + NADPH = NADP(+) + 3-hydroxy-C22-CoA
Not balanced or not checked.
Compounds:
- 3-keto-C22-CoA (MNXM10045; seedM:cpd16785)
- NADPH (MNXM738702; chebi:57783), C21H26N7O17P3, charge -4, SMILES NC(=O)C1=CN([C@@H]2O[C@H](COP(=O)([O-])OP(=O)([O-])OC[C@H]3O[C@@H](N4C=NC5=C4N=CN=C5N)[C@H](OP(=O)([O-])[O-])[C@@H]3O)[C@@H](O)[C@H]2O)C=CC1
- NADP(+) (MNXM5; chebi:58349), C21H25N7O17P3, charge -3, SMILES NC(=O)C1=CC=C[N+]([C@@H]2O[C@H](COP(=O)([O-])OP(=O)([O-])OC[C@H]3O[C@@H](N4C=NC5=C4N=CN=C5N)[C@H](OP(=O)([O-])[O-])[C@@H]3O)[C@@H](O)[C@H]2O)=C1
- 3-hydroxy-C22-CoA (MNXM8113; seedM:cpd16773)

The same reaction in each source database:
- ModelSEED rxn13003 (Microsomal beta-keto-reductase; IFA38_5): NADPH + H+ + 3-keto-C22-CoA = NADP + 3-hydroxy-C22-CoA
